Automatic matches of the figure's words to Homo sapiens gene names (unchecked): TSC2, TSC1, MTOR

Caption: Aspirin targets multiple components of the AMPK/mTOR signaling pathway in colorectal cancer. Aspirin increases phosphorylation of AMPK and ULK1. Aspirin inhibits mTOR signaling as evidenced by decreased phosphorylation of S6K1, S6, and 4E-BP1. Hence, aspirin is targeting multiple cellular pathways involved in mRNA stability, cell cycle, autophagy, protein translation, and ribosome biogenesis.
Paper: Aspirin Inhibits mTOR Signaling, Activates AMP-Activated Protein Kinase, and Induces Autophagy in Colorectal Cancer Cells. FARHAT V. N. DIN, et al. Gastroenterology. ;142(7):1504-15.e3. PMC3682211, F7
Pathway figure: Aspirin targets multiple components of the AMPK/mTOR signaling pathway in colorectal cancer
